Text mining of the figure suggests these Homo sapiens genes: KLHL27, FDPS, RAP1A

Caption: (a) The isoprenoid biosynthetic pathway with targeted inhibition by statins, nitrogenous bisphosphonates, and novel compounds DGBP and GGOHBP. Compound structures of (b) DGBP and (c) GGOHBP
Paper: Targeting geranylgeranylation reduces adrenal gland tumor burden in a murine model of prostate cancer metastasis. Jacqueline E Reilly, et al. Clin Exp Metastasis. ;32(6):555-566. PMC4819324, F1
Pathway figure: Targeting geranylgeranylation reduces adrenal gland tumor burden in a murine model of prostate cancer metastasis
